Curated lipid reactions of one Homo sapiens enzyme (SwissLipids):

1. ATP + 1,2-didecanoyl-sn-glycerol => H+ + 1,2-didecanoyl-sn-glycero-3-phosphate + ADP (RHEA:43429)
2. ATP + 1-octadecanoyl-2-(5Z,8Z,11Z,14Z-eicosatetraenoyl)-sn-glycerol => H+ + ADP + 1-octadecanoyl-2-(5Z,8Z,11Z,14Z-eicosatetraenoyl)-sn-glycero-3-phosphate (RHEA:40324)
3. 1,2-di-(9Z-octadecenoyl)-sn-glycerol + ATP => 1,2-di-(9Z-octadecenoyl)-sn-glycero-3-phosphate + ADP + H+ (RHEA:40328)

Together, these records describe DGKG (Diacylglycerol kinase gamma, P49619), Homo sapiens.